D-Xylose/D,L-Xylulose/Xylitol metabolism in an organism that the file does not name
Subsystem of OptFlux repository model iMA871, a genome-scale metabolic model of an organism that the file does not name. It holds 3 reactions and 6 genes.

reaction | equation | compartment | EC | gene rule | PMID
154: D-Xylulose reductase (xylitol dehydrogenase) | Xylitol_C5H12O5 + NAD(+)_C21H27N7O14P2 -> NADH_C21H29N7O14P2 + D-Xylulose_C5H10O5 | cytoplasm | 1.1.1.9 | ((g212968 or g37988) or g203198) or g48775 | -
153: xylitol dehydrogenase | Xylitol_C5H12O5 + NADP(+)_C21H28N7O17P3 -> D-Xylulose_C5H10O5 + NADPH_C21H30N7O17P3 | cytoplasm | 1.1.1.10 | g47908 | -
152: D-Xylose reductase (xyrA) (xylitol dehydrogenase) | NADPH_C21H30N7O17P3 + D-Xylose_C5H10O5 <-> Xylitol_C5H12O5 + NADP(+)_C21H28N7O17P3 | cytoplasm | 1.1.1.21 | g51997 | -